Papaverine
Macaca fuscata, Comparative Toxicogenomics Database, MeSH D010208

Effects on cell and tissue processes:
- Papaverine inhibits the reaction [Dinoprost results in increased positive regulation of vasoconstriction], in Arteries (PMID 12675279)
